Caption: . Carotene and xanthophyll biosynthetic pathway in Capsicum.
Paper: Variability of Carotenoid Biosynthesis in Orange Colored Capsicum spp. Ivette Guzman, et al. Plant Sci. ;179(1-2):49-59. PMC2889374, F1
Pathway figure: Variability of Carotenoid Biosynthesis in Orange Colored Capsicum spp
